D-galactonate degradation in Klebsiella pneumoniae subsp. pneumoniae (strain ATCC 700721 / MGH 78578)

Class: Carbohydrate acid metabolism

Sub-pathway: D-glyceraldehyde 3-phosphate and pyruvate from D-galactonate
Step 1 of 3: D-galactonate dehydratase, gene dgoD (KPN78578_40540), UniProt A6TFZ4, EC 4.2.1.6
  D-galactonate = 2-dehydro-3-deoxy-D-galactonate + H2O [RHEA:18649]
  Cofactors: Mg(2+)
  Function: Catalyzes the dehydration of D-galactonate to 2-keto-3-deoxy-D-galactonate.
  Evidence for the pathway: by sequence model
